Organism: Helicobacter pylori (strain DSM 105292 / G27)

Sub-pathway: 4-methyl-5-(2-phosphoethyl)-thiazole from 5-(2-hydroxyethyl)-4-methylthiazole
Step 1 of 1: Hydroxyethylthiazole kinase, gene thiM (HPG27_803), UniProt B5Z7K9, EC 2.7.1.50
  5-(2-hydroxyethyl)-4-methylthiazole + ATP = 4-methyl-5-(2-phosphooxyethyl)-thiazole + ADP + H(+) [RHEA:24212]
  Cofactors: Mg(2+)
  Evidence for the pathway: by sequence model

Pathway: thiamine diphosphate biosynthesis (cofactor biosynthesis) in Helicobacter pylori (strain DSM 105292 / G27).
